Relations of Homo sapiens SLC40A1 in Recon X, through Pathway Commons
Pathway Commons derived these pairs by rule from the database's reactions. Any PMIDs belong to those reactions, and may not test the pair.

SLC40A1 catalyses a step that follows the step catalysed by HEPH [PMID 2154449, 7708681, 7820540, 8641692, 8789443, 15692071 and 4 more].
SLC40A1 catalyses a step that precedes the step catalysed by CP [PMID 2154449, 9162052, 9722559, 16405854]; CYBRD1 [PMID 11230685, 12755454]; FTH1 [PMID 2154449, 9162052, 9722559, 16405854]; FTMT [PMID 2154449, 9162052, 9722559, 16405854]; HPS3 [PMID 2154449, 9162052, 9722559, 16405854].
SLC40A1 controls transport of the chemical iron(3+).